Ortholog: hemagglutinin components HA-22/23/53
KEGG ortholog K16626
Symbol: ha-70

Pathways:
- Two-component system (map02020)

Functional classification:
- KEGG Orthology (KO) > Brite Hierarchies > Protein families: signaling and cellular processes > Transporters
- KEGG Orthology (KO) > Brite Hierarchies > Protein families: signaling and cellular processes > Bacterial toxins
- Transporters > Other transporters > Pores ion channels
- Bacterial toxins > Type III toxins: Intracellular toxins > Metalloprotease > Botulinum neurotoxin (BoNT)

Cross-references:
- TC: 1.C.59.2.1

References:
- Fujinaga Y et al. Molecular construction of Clostridium botulinum type C progenitor toxin and its gene organization. Biochem Biophys Res Commun 205:1291-8 (1994) PMID:7802661
- Popoff MR and Bouvet P. Clostridial toxins. Future Microbiol 4:1021-64 (2009) PMID:19824793
- Ohyama T. [Function and subunit structure of botulinum toxin]. Tanpakushitsu Kakusan Koso 51:2334-40 (2006) PMID:17154059
